Pathway figure: Genetic control of meiosis surveillance mechanisms in mammals
Paper: Genetic control of meiosis surveillance mechanisms in mammals. Yan Huang, et al. Front Cell Dev Biol. 2023;11:1127440. PMC9996228, F2
Automatic matches of the figure's words to Homo sapiens gene names (unchecked): SPO11, ATM, ATR, BAX, RNF212
Automatic matches of the figure's words to Mus musculus gene names (unchecked): Spo11, Atm, Atr, Bax, Rnf212

Caption: Recombination checkpoint pathway. Model showing the proposed signaling pathway in response to unrepaired SPO11-dependent DSBs in male (left) and female (right) mice. Asterisks represent predicted checkpoint factors. In males, DSBs are sensed by the MRN complex, leading to the activation of ATM, which in turn activates effector CHK2. CHK2 acts on target proteins p53 and TAp63, which implement the recombination-dependent arrest that blocks progression to mid/late pachynema. In females, RNF212 prevents the repair of residual DSBs in the late prophase. Unrepaired DSBs likely activate ATR, which may activate CHK2 before birth and CHK1 after birth. CHK1 and CHK2 signal to p53 and TAp3. Pro-apoptotic BCL-2 pathway components PUMA, NOXA, BAX, and other unknown factors act downstream to trigger oocyte apoptosis.
